(2S)-3,7-dihydroxy-2-methylnonanoyl-[SpnC polyketide synthase] (cpd48453) in ModelSEED biochemistry

formula C24H44N3O11PR2S, charge 0; SMILES *[NH2+][C@@H](COP(=O)([O-])OCC(C)(C)[C@@H](O)C(=O)NCCC(=O)NCCSC(=O)[C@@H](C)C(O)CCCC(O)CC)C(*)=O

MetaCyc 3-7-Dihydroxy-2-methylnonanoyl-SpnC

Formed in:
- NADPH + 2 H+ + D-methylmalonyl-CoA + 5-hydroxy-heptanoyl-[SpnB polyketide synthase] + a holo [SpnC polyketide synthase] <=> NADP + CoA + CO2 + (2S)-3,7-dihydroxy-2-methylnonanoyl-[SpnC polyketide synthase] + a holo [SpnB polyketide synthase] (rxn58136)
Consumed in:
- NADPH + 2 H+ + Malonyl-CoA + (2S)-3,7-dihydroxy-2-methylnonanoyl-[SpnC polyketide synthase] <=> NADP + CoA + CO2 + (4S)-3,5,9-trihydroxy-4-methylundecanoyl-[SpnC polyketide synthase] (rxn57520)